Pathway figure: Hypothalamic-pituitary-ovarian axis in group B
Paper: Ovarian hyperstimulation closely associated with resumption of follicular growth after chemotherapy during tamoxifen treatment in premenopausal women with breast cancer: a multicenter retrospective cohort study. Rena Yamazaki, et al. BMC Cancer. 2020;20:67. PMC6988323, F7
Possible Homo sapiens genes, matched automatically to the figure's text: CGA, LHB, GNRH1, FSHB

Caption: Hypothalamic-pituitary-ovarian axis in group B. a, mechanisms of ovarian suppression by the Gn-RH analog in women of reproductive age. The Gn-RH analog causes the down-regulation of Gn-RH receptors in pituitary cells, which then induces a decrease of gonadotropin secretion and the subsequent low production of estrogen in the ovary. Under these low-estrogen conditions, Gn-RH secretion in the hypothalamus may be accelerated. b and c, possible explanation for the delayed resumption of menses in women during TAM administration after combined Gn-RH analog treatment. b, the delayed resumption of menses during TAM administration after combined Gn-RH analog treatment suggests transient suppressing effects of TAM on Gn-RH secretion in the hypothalamus (see pathway [I]). TAM acts on the hypothalamus as an estrogenic modulator under the low-estrogen conditions during Gn-RH analog treatment, suppressing high secretion of Gn-RH in the hypothalamus. c, the suppressing effects of TAM persist for over half a year even after cessation of the Gn-RH analog. When the balance between the hypothalamus-suppressing effect [I] and negative feedback-inhibitory effect (see pathway [II]) become converted, normal follicular growth and menses gradually restart and then OHS will occur
